2-(4-((dimethylamino)carbonyl)-3-fluorophenyl)-alpha,alpha-dimethyl-N-1,3,4-thiadiazol-2-yl-5H-(1)benzopyrano(2,3-b)pyridin-5-acetamide
Homo sapiens, Comparative Toxicogenomics Database, MeSH C568959

Interactions in context:
- 2-(4-((dimethylamino)carbonyl)-3-fluorophenyl)-alpha,alpha-dimethyl-N-1,3,4-thiadiazol-2-yl-5H-(1)benzopyrano(2,3-b)pyridin-5-acetamide inhibits the reaction [IL1B protein results in increased expression of CXCL8 protein] (PMID 21899328)
- 2-(4-((dimethylamino)carbonyl)-3-fluorophenyl)-alpha,alpha-dimethyl-N-1,3,4-thiadiazol-2-yl-5H-(1)benzopyrano(2,3-b)pyridin-5-acetamide inhibits the reaction [TNF protein results in increased expression of CXCL8 protein] (PMID 21899328)
- 2-(4-((dimethylamino)carbonyl)-3-fluorophenyl)-alpha,alpha-dimethyl-N-1,3,4-thiadiazol-2-yl-5H-(1)benzopyrano(2,3-b)pyridin-5-acetamide inhibits the reaction [Lipopolysaccharides results in increased expression of TNF protein] (PMID 21899328)
